hsa-miR-5047
Homo sapiens, miRTarBase

Content: experimentally tested microRNA to target interactions; genes are those of the organism named

Weak evidence from HITS-CLIP, PMID 19536157 (7):
- FAM13A (family with sequence similarity 13 member A)
- KIAA1958 (KIAA1958)
- MYLK (myosin light chain kinase)
- RUNDC3B (RUN domain containing 3B)
- SLC25A26 (solute carrier family 25 member 26)
- WIPF2 (WAS/WASL interacting protein family member 2)
- RAB40A (RAB40A, member RAS oncogene family)

Weak evidence from HITS-CLIP, PMID 21572407 (1):
XPO5

Weak evidence from HITS-CLIP, PMID 23313552 (4):
- ADCY9 (adenylate cyclase 9)
- PURB (purine rich element binding protein B)
- RPS24 (ribosomal protein S24)
- TFRC (transferrin receptor)

Weak evidence from HITS-CLIP, PMID 23824327 (12):
SCYL3, GLUL, ZNF25, TULP4, MRS2, FAM9C, NPTXR, POTED, CTBS, SPIDR, POFUT4, RUVBL2

Weak evidence from HITS-CLIP, PMID 27418678 (1):
- ACER3 (alkaline ceramidase 3)

Weak evidence from PAR-CLIP, PMID 20371350 (9):
- CPEB3 (cytoplasmic polyadenylation element binding protein 3)
- LBR (lamin B receptor)
- LMNB1 (lamin B1)
- NBPF12 (NBPF member 12)
- SCAMP2 (secretory carrier membrane protein 2)
- SLC28A1 (solute carrier family 28 member 1)
- TSC22D2 (TSC22 domain family member 2)
- ZNF333 (zinc finger protein 333)
- ZNF680 (zinc finger protein 680)

Weak evidence from PAR-CLIP, PMID 21572407 (22):
ACVR2B ARGLU1 ASB6 ATP13A3 CDCA4 DROSHA DUSP14 EDEM1 EFCAB14 FOXC1 KMT2D LIPA PAIP1 RAB10 RHEBP1 SC5D SLAIN2 YAF2 YIPF6 ZBTB18 ZNF410 ZNF507

Weak evidence from PAR-CLIP, PMID 22012620 (5):
- DST (dystonin)
- DYRK2 (dual specificity tyrosine phosphorylation regulated kinase 2)
- KLRD1 (killer cell lectin like receptor D1)
- MAGI2 (membrane associated guanylate kinase, WW and PDZ domain containing 2)
- SKIL (SKI like proto-oncogene)

Weak evidence from PAR-CLIP, PMID 22100165 (1):
- TRIOBP (TRIO and F-actin binding protein)

Weak evidence from PAR-CLIP, PMID 23446348 (6):
KIF23 MBNL1 PAWR PHF19 PLK1 SESN2

Weak evidence from PAR-CLIP, PMID 23592263 (8):
ZNF639, HLA-B, ARL14EP, TMED10, ITPRIP, SEMA6A, RFTN2, GOLGA8B

Weak evidence from PAR-CLIP, PMID 23708386 (1):
CTRC

Weak evidence from PAR-CLIP, PMID 24398324 (4):
- PLEKHF2 (pleckstrin homology and FYVE domain containing 2)
- CSNK1G3 (casein kinase 1 gamma 3)
- CAB39 (calcium binding protein 39)
- ABCF2 (ATP binding cassette subfamily F member 2)

Weak evidence from PAR-CLIP, PMID 26701625 (7):
- MAFK (MAF bZIP transcription factor K)
- WBP2 (WW domain binding protein 2)
- RASSF4 (Ras association domain family member 4)
- LARP1 (La ribonucleoprotein 1, translational regulator)
- COL1A1 (collagen type I alpha 1 chain)
- MICOS10-NBL1 (MICOS10-NBL1 readthrough)
- NBL1 (NBL1, DAN family BMP antagonist)

Weak evidence from PAR-CLIP, PMID 27292025 (1):
KMT2A
